MNXR136464: rbs_205

Reaction: citrate (MNXM1107752) [side 1] + Ca(2+) (MNXM128) [side 1] = citrate (MNXM1107752) [side 2] + Ca(2+) (MNXM128) [side 2]
Mass and charge balanced. Transport between compartments.
Compounds:
- citrate (MNXM1107752; chebi:16947), C6H5O7, charge -3, SMILES O=C([O-])CC(O)(CC(=O)[O-])C(=O)[O-]
- Ca(2+) (MNXM128; chebi:29108), Ca, charge 2, SMILES [Ca+2]

The same reaction in each source database:
- ModelSEED rxn11077 (rbs_205): Ca2+ [outside] + Citrate [outside] = Ca2+ [inside] + Citrate [inside]
